The direct and indirect recognition pathways of islet allograft destruction
Redox-Dependent Inflammation in Islet Transplantation Rejection. Jessie M. Barra, et al. Front Endocrinol (Lausanne). 2018;9:175. PMC5924790, F1

The direct and indirect recognition pathways of islet allograft destruction. After transplantation, islet-resident antigen-presenting cells (APCs) from the donor graft can present directly to host T cells with stimulatory signals provided by reactive oxygen species, such as , •OH, and H2O2 to promote the expansion and activation of alloreactive cytotoxic T cell subsets. This stimulation can then activate inducible nitric oxide synthase (iNOS), NAD(P)H oxidase, and mitochondrial oxidative pathways within the T cell to produce more nitric oxide (NO), hydrogen peroxide, and superoxide, eventually leading to cellular rejection via the direct pathway (A). Alternatively, islet antigens can be shed into the surrounding environment following transplantation to be engulfed and presented by host APCs and then indirectly presented to host T cells. Through co-stimulation and the release of , •OH, H2O2, and NO, those APCs promote a classical antibody response involving the activation and expansion of alloreactive T cells and humoral rejection (B).

Automatic matches of the figure's words to Homo sapiens gene names (unchecked): CD8A, CD8B, CD4, APC, PROC, HLA-C
